# INPPL1 (Phosphatidylinositol 3,4,5-trisphosphate 5-phosphatase 2, O15357), Homo sapiens

Lipid metabolism enzyme curated in SwissLipids (SLP:000000953). Curated reactions: 3.

1. 1,2-diacyl-sn-glycero-3-phospho-1D-myo-inositol-3,4,5-trisphosphate + H2O => phosphate + 1,2-diacyl-sn-glycero-3-phospho-1D-myo-inositol-3,4-bisphosphate (RHEA:25529)
2. H2O + 1,2-dioctanoyl-sn-glycero-3-phospho-1D-myo-inositol-3,4,5-trisphosphate => phosphate + 1,2-dioctanoyl-sn-glycero-3-phospho-1D-myo-inositol-3,4-bisphosphate (RHEA:43549)
3. 1,2-dihexadecanoyl-sn-glycero-3-phospho-1D-myo-inositol-3,4,5-trisphosphate + H2O => phosphate + 1,2-dihexadecanoyl-sn-glycero-3-phospho-1D-myo-inositol-3,4-bisphosphate (RHEA:43557)